Organism: Petrotoga mobilis (strain DSM 10674 / SJ95)

Member: Glycerol-3-phosphate dehydrogenase [NAD(P)+], gene gpsA (Pmob_1386), UniProt A9BHX5, EC 1.1.1.94
  dihydroxyacetone phosphate + NADH + H(+) => sn-glycerol 3-phosphate + NAD(+) [RHEA:11092]
  dihydroxyacetone phosphate + NADPH + H(+) => sn-glycerol 3-phosphate + NADP(+) [RHEA:11096]
  Location: Cytoplasm
  Function: Catalyzes the reduction of the glycolytic intermediate dihydroxyacetone phosphate (DHAP) to sn-glycerol 3-phosphate (G3P), the key precursor for phospholipid synthesis.
  Evidence for the pathway: by sequence model

Pathway: glycerophospholipid metabolism (membrane lipid metabolism) in Petrotoga mobilis (strain DSM 10674 / SJ95).
